Enzyme: saccharopepsin
EC 3.4.23.25
Class: Hydrolases > Acting on peptide bonds (peptidases) > Aspartic endopeptidases
Also called: yeast endopeptidase A; Saccharomyces aspartic proteinase; aspartic proteinase yscA (gene name); proteinase A; proteinase yscA (gene name); yeast proteinase A; Saccharomyces cerevisiae aspartic proteinase A; PRA

[Reaction]
Hydrolysis of proteins with broad specificity for peptide bonds. Cleaves -Leu-Leu!Val-Tyr bond in a synthetic substrate. Does not act on esters of Tyr or Arg

[Comment]
Located in the vacuole of the baker's yeast (Saccharomyces cerevisiae) cell. In peptidase family A1 (pepsin A family).

[Orthologs]
saccharopepsin (PEP4, K01381): budding yeast PEP4

[History]
EC 3.4.23.25 created 1992 (EC 3.4.23.6 created 1992 (EC 3.4.23.6 created 1961 as EC 3.4.4.17, transferred 1972 to EC 3.4.23.6, modified 1981 [EC 3.4.23.7, EC 3.4.23.8, EC 3.4.23.9, EC 3.4.23.10, EC 3.4.99.1, EC 3.4.99.15 and EC 3.4.99.25 all created 1972 and incorporated 1978], part incorporated 1992)

[References]
Hata T et al. Purification of yeast proteinases. Part III. Isolation and physicochemical properties of yeast proteinase A and C. Agric Biol Chem 31:357-367 (1967)
Meussdoerffer F et al. Purification and properties of proteinase A from yeast. J Biol Chem 255:12087-93 (1980) PMID:7002931
Ammerer G et al. PEP4 gene of Saccharomyces cerevisiae encodes proteinase A, a vacuolar enzyme required for processing of vacuolar precursors. Mol Cell Biol 6:2490-9 (1986) PMID:3023936
